Pathway figure: Bisphenol A-induced DNA damages promote to lymphoma progression in human lymphoblastoid cells through aberrant CTNNB1 signaling pathway
Paper: Bisphenol A-induced DNA damages promote to lymphoma progression in human lymphoblastoid cells through aberrant CTNNB1 signaling pathway. Yin-Kai Chen, et al. iScience. 2021 Aug 20;24(8):102888. PMC8350018, AF1
Candidate Homo sapiens genes, from OCR of the figure and alias matching: DST, CTNNB1, NFKB1, AR, RTEL1, IGF1, TWIST1, CDKN1A, CDPF1, TP53, WARS1, SSB

Caption: Figure
